Dexamethasone
Balaenoptera physalus, Comparative Toxicogenomics Database, MeSH D003907

Dexamethasone results in increased activity of protein:
- NR3C1 (PMID 33677245)
